Pathway figure: Immune Literacy: Reading, Writing, and Editing Adaptive Immunity
Paper: Immune Literacy: Reading, Writing, and Editing Adaptive Immunity. Lucia Csepregi, et al. iScience. 2020 Sep 25;23(9):101519. PMC7462589, Figure 3

Caption: Synthetic Mammalian Display Platforms for the Discovery and Engineering of Immune ReceptorsThe construction of large mammalian receptor libraries is becoming possible due to novel genome editing tools such as CRISPR/Cas9 that can be used to introduce diversity in the immune receptor locus of B or T cell lines. These cell libraries can be screened using high-throughput methods to assess affinity, specificity, and functional activity. For the selection of immune receptors with a desired affinity and specificity, fluorescence-activated cell sorting (FACS) and magnetic-activated cell sorting (MACS) can be utilized. Functional receptor activity on the other hand can be assessed via co-culture systems that include a target presenting cell line that activates the receptor signaling pathway of the library cell line followed by subsequent screening based on signaling activity via FACS.
